Putative acyl-CoA thioester hydrolase ybhC (ybhC, b0772, UniProt P46130)

Organism: Escherichia coli K-12 MG1655
EC: 3.1.2.-
Location: Cell outer membrane; Lipid-anchor (Probable)
General function: Involved in pectinesterase activity
Specific function: Putative thioesterase. Does not bind pectin, and has no pectinesterase activity

Metabolites:
L-Lyxose; Methanol; Pectic acid; Pectin; Water

Gene Ontology:
Component: cell part; cell wall; external encapsulating structure
Function: carboxylesterase activity; catalytic activity; hydrolase activity; hydrolase activity, acting on ester bonds; pectinesterase activity
Process: cell wall modification; cell wall organization; cell wall organization or biogenesis; cellular component organization or biogenesis

References:
PMID 9278503, PMID 7567469, PMID 19452549, PMID 16738553, PMID 15808744, PMID 331474, PMID 10806384, PMID 8905232